Ste24 endopeptidase (CAAX prenyl protease 1 homolog, FACE1, UniProt Q8RX88)

Organism: Arabidopsis thaliana
Cofactors: Zinc (II) ion
EC: 3.4.24.84

Function
Proteolytically removes the C-terminal three residues of farnesylated proteins. The substrate specificity is only partially overlapping with that of FACE2.

Reactions catalysed
S-Farnesyl protein + Water => Peptide + Protein C-terminal S-farnesyl-L-cysteine